OCIAD2: innate immunity interactions
Curated in InnateDB. Organism: Homo sapiens.

RNF2 interacts with OCIAD2 (physical association). coimmunoprecipitation, epithelial cell, prostate gland, PMID 24457600; affinity chromatography technology, PMID 24457600